gluconeogenesis
Source: HumanCyc, through Pathway Commons. Organism: Homo sapiens.
Genes (25): ALDOA, ALDOB, ALDOC, BPGM, ENO1, ENO2, ENO3, FBP1, FBP2, G6PC1, G6PC2, G6PC3, GAPDH, GAPDHS, GPI, MDH1, MDH2, PC, PCK1, PCK2, PGAM1, PGAM2, PGK1, PGK2, TPI1
Small molecules (18): (S)-malate(2-); 2-phosphonato-D-glycerate(3-); 3-phosphonato-D-glycerate(3-); 3-phosphonato-D-glyceroyl phosphate(4-); ADP(3-); ATP(4-); D-glucopyranose; D-glucopyranose 6-phosphate; D-glyceraldehyde 3-phosphate(2-); alpha-D-glucose 6-phosphate(2-); beta-D-fructofuranose 1,6-bisphosphate(4-); beta-D-fructofuranose 6-phosphate(2-); glycerone phosphate(2-); hydrogencarbonate; hydrogenphosphate; oxaloacetate(2-); phosphonatoenolpyruvate; pyruvate
Pathway Commons derived these pairs by rule from the database's reactions. Any PMIDs belong to those reactions, and may not test the pair.

Network:
ALDOA catalyses a step that precedes the step catalysed by ALDOB [PMID 2469152, 2649152]; ALDOC [PMID 2649152, 4982047]; FBP1 [PMID 2649152, 8387495]; FBP2 [PMID 2649152, 9678974]; GAPDHS [PMID 183598, 2649152, 2793178, 3170585, 3355497, 6696436 and 6 more]; GAPDH [PMID 183598, 2649152, 2793178, 3170585, 3355497, 6696436 and 5 more]; TPI1 [PMID 999838, 2649152, 3355497, 6434534, 6696436, 7717389 and 2 more].
ALDOB catalyses a step that precedes the step catalysed by ALDOA [PMID 2649152]; ALDOC [PMID 2649152, 2996495, 4982047, 6284103, 6298387, 6765112 and 1 more]; FBP1 [PMID 2469152, 8387495]; FBP2 [PMID 2469152, 6765112, 9678974, 12626877]; GAPDHS [PMID 183598, 2469152, 2793178, 3170585, 3355497, 6696436 and 8 more]; GAPDH [PMID 183598, 2469152, 2793178, 3170585, 3355497, 6696436 and 7 more]; TPI1 [PMID 999838, 2469152, 2649152, 3355497, 6434534, 6696436 and 3 more].
ALDOC catalyses a step that precedes the step catalysed by ALDOA [PMID 2649152, 4982047]; ALDOB [PMID 2469152, 2996495, 4982047, 6284103, 6298387, 6765112 and 1 more]; FBP1 [PMID 4982047, 8387495]; FBP2 [PMID 4982047, 6765112, 9678974, 12626877]; GAPDHS [PMID 183598, 2793178, 3170585, 3355497, 4982047, 6696436 and 8 more]; GAPDH [PMID 183598, 2793178, 3170585, 3355497, 4982047, 6696436 and 7 more]; TPI1 [PMID 999838, 3355497, 4982047, 6434534, 6696436, 7717389 and 2 more].
BPGM catalyses a step that precedes the step catalysed by ENO1 [PMID 1369209, 21045285]; ENO2 [PMID 5939, 254224, 2045099, 6626557, 21045285, 28245076 and 1 more]; ENO3 [PMID 5939, 254224, 6626557, 11506403, 21045285, 28245076 and 1 more]; PGK1 [PMID 254224, 15949708, 17052986, 18463139, 21045285, 28245076 and 1 more]; PGK2 [PMID 254224, 3453121, 15949708, 17052986, 21045285, 28245076 and 1 more].
ENO1 catalyses a step that precedes the step catalysed by BPGM [PMID 1369209, 21045285]; PGAM1, PGAM2 [PMID 1369209, 2543188].
ENO2 catalyses a step that precedes the step catalysed by BPGM [PMID 5939, 254224, 2045099, 6626557, 21045285, 28245076 and 1 more]; PGAM1 [PMID 5939, 254224, 2045099, 2543188, 6626557, 28245076 and 1 more]; PGAM2 [PMID 2045099, 2543188].
ENO3 catalyses a step that precedes the step catalysed by BPGM [PMID 5939, 254224, 6626557, 11506403, 21045285, 28245076 and 1 more]; PGAM1 [PMID 5939, 254224, 2543188, 6626557, 11506403, 28245076 and 1 more]; PGAM2 [PMID 2543188, 11506403].
FBP1 catalyses a step that precedes the step catalysed by GPI [PMID 819039, 7989588, 8387495, 9382095, 9678974, 11371164 and 1 more].
FBP2 catalyses a step that precedes the step catalysed by GPI [PMID 819039, 2241164, 7989588, 8530082, 9382095, 9678974 and 3 more].
GAPDH catalyses a step that precedes the step catalysed by ALDOA [PMID 2649152, 3170585]; ALDOB [PMID 2469152, 3170585, 6765112, 10714828, 12626877]; ALDOC [PMID 3170585, 4982047, 6765112, 10714828, 12626877]; BPGM [PMID 183598, 2793178, 3170585, 4555506, 5687724, 7144574 and 6 more]; PGAM1 [PMID 2543188, 3170585, 10714828, 15949708, 17052986]; PGAM2 [PMID 2543188, 3170585]; PGK1 [PMID 183598, 1278465, 2793178, 3170585, 3453121, 5009693 and 7 more]; PGK2 [PMID 183598, 1278465, 2793178, 3170585, 3453121, 5009693 and 6 more]; TPI1 [PMID 999838, 3170585].
GAPDHS catalyses a step that precedes the step catalysed by ALDOA [PMID 2649152, 21269272]; ALDOB [PMID 2469152, 6765112, 10714828, 12626877, 21269272]; ALDOC [PMID 4982047, 6765112, 10714828, 12626877, 21269272]; BPGM [PMID 183598, 2793178, 3170585, 4555506, 5687724, 7144574 and 7 more]; PGAM1 [PMID 2543188, 10714828, 15949708, 17052986, 21269272]; PGAM2 [PMID 2543188, 21269272]; PGK1 [PMID 183598, 1278465, 2793178, 3170585, 3453121, 5009693 and 8 more]; PGK2 [PMID 183598, 1278465, 2793178, 3170585, 3453121, 5009693 and 7 more]; TPI1 [PMID 999838, 21269272].
MDH1 catalyses a step that precedes the step catalysed by PCK1 [PMID 2981716, 6625603, 8325643, 9933076, 13438893, 15565635 and 3 more]; PCK2 [PMID 6625603].
MDH2 catalyses a step that precedes the step catalysed by PCK1 [PMID 2981716, 13438893, 20167786]; PCK2 [PMID 8645161, 9657976, 9792106, 9933076, 15565635, 16740313 and 4 more].
PCK1 catalyses a step that precedes the step catalysed by ENO1 [PMID 1369209, 2981716, 13438893]; ENO2 [PMID 5939, 2045099, 2981716, 6626557, 8325643, 13438893 and 3 more]; ENO3 [PMID 5939, 2981716, 6626557, 8325643, 11506403, 13438893 and 3 more].
PCK2 catalyses a step that precedes the step catalysed by ENO1 [PMID 1369209]; ENO2 [PMID 2045099]; ENO3 [PMID 11506403].
PGAM1 catalyses a step that precedes the step catalysed by ENO1 [PMID 1369209, 2462567, 2543188, 2846554, 3208766, 3529090 and 6 more]; ENO2 [PMID 5939, 254224, 2045099, 2462567, 2543188, 2846554 and 11 more]; ENO3 [PMID 5939, 254224, 2462567, 2543188, 2846554, 3208766 and 10 more]; PGK1 [PMID 254224, 2543188, 15949708, 17052986, 18463139, 28245076 and 1 more]; PGK2 [PMID 254224, 2543188, 3453121, 15949708, 17052986, 28245076 and 1 more].
PGAM2 catalyses a step that precedes the step catalysed by ENO1 [PMID 1369209, 2462567, 2543188, 2846554, 3208766, 3529090 and 6 more]; ENO2 [PMID 2045099, 2462567, 2543188, 2846554, 3208766, 3529090 and 6 more]; ENO3 [PMID 2462567, 2543188, 2846554, 3208766, 3529090, 4413246 and 5 more]; PGK1 [PMID 2543188, 18463139]; PGK2 [PMID 2543188, 3453121].
PGK1 catalyses a step that precedes the step catalysed by BPGM [PMID 254224, 8440681, 15949708, 17052986, 18463139, 21045285 and 2 more]; GAPDHS [PMID 10714828, 18463139, 21269272]; GAPDH [PMID 3170585, 10714828, 18463139]; PGAM1 [PMID 254224, 1278465, 2543188, 2846554, 3453121, 4827367 and 10 more]; PGAM2 [PMID 1278465, 2543188, 2846554, 3453121, 4827367, 5009693 and 5 more].
PGK2 catalyses a step that precedes the step catalysed by BPGM [PMID 254224, 3453121, 8440681, 15949708, 17052986, 21045285 and 2 more]; GAPDHS [PMID 3453121, 10714828, 21269272]; GAPDH [PMID 3170585, 3453121, 10714828]; PGAM1 [PMID 254224, 1278465, 2543188, 2846554, 3453121, 4827367 and 9 more]; PGAM2 [PMID 1278465, 2543188, 2846554, 3453121, 4827367, 5009693 and 4 more].
TPI1 catalyses a step that precedes the step catalysed by ALDOA [PMID 999838, 2649152]; ALDOB [PMID 999838, 2469152]; ALDOC [PMID 999838, 4982047]; GAPDHS [PMID 999838, 21269272]; GAPDH [PMID 999838, 3170585].
Each of pyruvate, hydrogencarbonate is consumed under control of PC [PMID 4826475, 6548474, 9585002, 9597748, 10229653, 12437512 and 4 more].
(S)-malate(2-) is consumed under control of MDH1 [PMID 6625603, 9933076, 15565635]; MDH2 [PMID 9792106, 9933076, 15565635, 16740313, 20167786, 35366151 and 2 more].
oxaloacetate(2-) is consumed under control of MDH1 [PMID 2775751, 3052244, 6625603, 15565635, 22971926, 31538237 and 2 more]; MDH2 [PMID 20167786]; PCK1 [PMID 2981716, 11851336, 13438893]; PCK2 [PMID 8645161, 9657976].
beta-D-fructofuranose 1,6-bisphosphate(4-) is consumed under control of ALDOA [PMID 2649152, 3355497, 6696436, 7717389]; ALDOB [PMID 2469152, 3355497, 6696436, 7717389]; ALDOC [PMID 3355497, 4982047, 6696436, 7717389]; FBP1 [PMID 8387495, 9382095, 9678974]; FBP2 [PMID 9382095, 9678974].
D-glucopyranose 6-phosphate is consumed under control of G6PC1 [PMID 8211187]; G6PC2 [PMID 14722102]; G6PC3 [PMID 12965222].
3-phosphonato-D-glyceroyl phosphate(4-) is consumed under control of GAPDHS [PMID 10714828, 21269272]; GAPDH [PMID 3170585, 10714828]; PGK1 [PMID 1278465, 3453121, 5009693, 6771269, 7391027, 18463139]; PGK2 [PMID 1278465, 3453121, 5009693, 6771269, 7391027].
beta-D-fructofuranose 6-phosphate(2-) is consumed under control of GPI [PMID 819039, 7989588, 11371164, 13538944].
glycerone phosphate(2-) is consumed under control of ALDOA [PMID 2649152]; ALDOB [PMID 2469152, 2996495, 6284103, 6298387, 6765112, 12626877]; ALDOC [PMID 2996495, 4982047, 6284103, 6298387, 6765112, 12626877]; TPI1 [PMID 999838].
alpha-D-glucose 6-phosphate(2-) is consumed under control of GPI [PMID 819039].
3-phosphonato-D-glycerate(3-) is consumed under control of BPGM [PMID 254224, 21045285, 28245076, 28245077]; PGAM1 [PMID 254224, 2543188, 2846554, 4827367, 8447317, 15710582 and 2 more]; PGAM2 [PMID 2543188, 2846554, 4827367, 8447317, 15710582]; PGK1 [PMID 18463139]; PGK2 [PMID 3453121].
2-phosphonato-D-glycerate(3-) is consumed under control of BPGM [PMID 254224, 21045285, 28245076, 28245077]; ENO1 [PMID 1369209, 2462567, 3208766, 3529090, 4413246, 11506403 and 1 more]; ENO2 [PMID 5939, 2045099, 2462567, 3208766, 3529090, 4413246 and 3 more]; ENO3 [PMID 5939, 2462567, 3208766, 3529090, 4413246, 6626557 and 2 more]; PGAM1 [PMID 254224, 2543188, 28245076, 28245077]; PGAM2 [PMID 2543188].
phosphonatoenolpyruvate is consumed under control of ENO1 [PMID 1369209]; ENO2 [PMID 2045099]; ENO3 [PMID 11506403].
D-glyceraldehyde 3-phosphate(2-) is consumed under control of ALDOA [PMID 2649152]; ALDOB [PMID 2469152]; ALDOC [PMID 4982047]; GAPDHS [PMID 183598, 2793178, 3170585, 7144574, 10714828, 18910716 and 2 more]; GAPDH [PMID 183598, 2793178, 3170585, 7144574, 10714828, 18910716 and 1 more]; TPI1 [PMID 999838, 6434534, 8571957, 16511037].
Each of pyruvate, hydrogencarbonate is used to produce oxaloacetate(2-) [PMID 4826475, 9585002, 10229653, 12437512, 18613815, 20598931 and 2 more].
(S)-malate(2-) is used to produce oxaloacetate(2-) [PMID 9792106, 16740313, 35366151, 36139014, 36420423].
oxaloacetate(2-) is used to produce (S)-malate(2-) [PMID 2775751, 3052244, 15565635, 22971926, 31538237, 32916028 and 1 more]; phosphonatoenolpyruvate [PMID 8645161, 9657976, 11851336].
beta-D-fructofuranose 1,6-bisphosphate(4-) is used to produce beta-D-fructofuranose 6-phosphate(2-) [PMID 9382095, 9678974]; D-glyceraldehyde 3-phosphate(2-), glycerone phosphate(2-) [PMID 3355497, 6696436, 7717389].
D-glucopyranose 6-phosphate is used to produce D-glucopyranose.
3-phosphonato-D-glyceroyl phosphate(4-) is used to produce ATP(4-) [PMID 1278465, 3453121, 5009693, 6771269, 7391027]; 3-phosphonato-D-glycerate(3-) [PMID 1278465, 3039264, 3453121, 5009693, 6771269, 7391027 and 3 more]; D-glyceraldehyde 3-phosphate(2-) [PMID 183598, 3170585, 7144574, 10714828].
beta-D-fructofuranose 6-phosphate(2-) is used to produce alpha-D-glucose 6-phosphate(2-) [PMID 7989588, 11371164, 13538944].
glycerone phosphate(2-) is used to produce beta-D-fructofuranose 1,6-bisphosphate(4-) [PMID 3355497, 7717389]; D-glyceraldehyde 3-phosphate(2-) [PMID 6434534, 16511037].
alpha-D-glucose 6-phosphate(2-) is used to produce beta-D-fructofuranose 6-phosphate(2-) [PMID 7989588, 11371164, 13538944].
3-phosphonato-D-glycerate(3-) is used to produce 3-phosphonato-D-glyceroyl phosphate(4-) [PMID 1278465, 5009693, 6771269, 7391027]; 2-phosphonato-D-glycerate(3-) [PMID 254224, 2846554, 4827367, 8447317, 15710582, 28245076 and 1 more].
2-phosphonato-D-glycerate(3-) is used to produce 3-phosphonato-D-glycerate(3-) [PMID 254224, 4827367, 8447317, 15710582, 28245076, 28245077]; phosphonatoenolpyruvate [PMID 2462567, 3208766, 3529090, 4413246, 11506403, 23446454].
phosphonatoenolpyruvate is used to produce 2-phosphonato-D-glycerate(3-) [PMID 3208766, 3529090, 11506403, 23446454].
D-glyceraldehyde 3-phosphate(2-) is used to produce beta-D-fructofuranose 1,6-bisphosphate(4-) [PMID 3355497, 7717389]; 3-phosphonato-D-glyceroyl phosphate(4-) [PMID 183598, 2793178, 3170585, 7144574, 10714828, 18910716 and 1 more]; glycerone phosphate(2-) [PMID 6434534, 8571957, 16511037].
ALDOA controls production of beta-D-fructofuranose 1,6-bisphosphate(4-) [PMID 2649152]; D-glyceraldehyde 3-phosphate(2-), glycerone phosphate(2-) [PMID 2649152, 3355497, 6696436, 7717389].
ALDOB controls production of beta-D-fructofuranose 1,6-bisphosphate(4-) [PMID 2469152]; glycerone phosphate(2-) [PMID 805723, 2469152, 2649152, 2996495, 3355497, 5353106 and 11 more]; D-glyceraldehyde 3-phosphate(2-) [PMID 2469152, 3355497, 6696436, 7717389].
ALDOC controls production of beta-D-fructofuranose 1,6-bisphosphate(4-) [PMID 4982047]; glycerone phosphate(2-) [PMID 2996495, 3355497, 4982047, 6284103, 6298387, 6696436 and 3 more]; D-glyceraldehyde 3-phosphate(2-) [PMID 3355497, 4982047, 6696436, 7717389].
BPGM controls production of 3-phosphonato-D-glycerate(3-) [PMID 254224, 15949708, 17052986, 21045285, 28245076, 28245077]; 2-phosphonato-D-glycerate(3-) [PMID 254224, 21045285, 28245076, 28245077].
ENO1 controls production of 2-phosphonato-D-glycerate(3-) [PMID 1369209]; phosphonatoenolpyruvate [PMID 1369209, 2462567, 3208766, 3529090, 4413246, 11506403 and 1 more].
ENO2 controls production of 2-phosphonato-D-glycerate(3-) [PMID 5939, 2045099, 6626557]; phosphonatoenolpyruvate [PMID 2045099, 2462567, 3208766, 3529090, 4413246, 11506403 and 1 more].
ENO3 controls production of 2-phosphonato-D-glycerate(3-) [PMID 5939, 6626557, 11506403]; phosphonatoenolpyruvate [PMID 2462567, 3208766, 3529090, 4413246, 11506403, 23446454].
FBP1 controls production of beta-D-fructofuranose 6-phosphate(2-) [PMID 8387495, 9382095, 9678974].
FBP2 controls production of beta-D-fructofuranose 6-phosphate(2-) [PMID 9382095, 9678974].
Each of G6PC1, G6PC3 controls production of D-glucopyranose [PMID 8211187, 8407995, 9497333, 10078553, 11297555, 12370122 and 3 more].
G6PC2 controls production of D-glucopyranose [PMID 8211187, 8407995, 9497333, 10078553, 11297555, 12370122 and 4 more].
GAPDH controls production of 3-phosphonato-D-glyceroyl phosphate(4-) [PMID 183598, 2793178, 3170585, 7144574, 10714828, 18910716 and 1 more]; D-glyceraldehyde 3-phosphate(2-) [PMID 3170585].
GAPDHS controls production of 3-phosphonato-D-glyceroyl phosphate(4-) [PMID 183598, 2793178, 3170585, 7144574, 10714828, 18910716 and 2 more]; D-glyceraldehyde 3-phosphate(2-) [PMID 21269272].
GPI controls production of beta-D-fructofuranose 6-phosphate(2-) [PMID 819039]; alpha-D-glucose 6-phosphate(2-) [PMID 819039, 7989588, 11371164, 13538944].
MDH1 controls production of (S)-malate(2-) [PMID 2775751, 3052244, 6625603, 9933076, 15565635, 22971926 and 3 more]; oxaloacetate(2-) [PMID 6625603].
MDH2 controls production of (S)-malate(2-) [PMID 9933076, 15565635, 20167786]; oxaloacetate(2-) [PMID 9792106, 16740313, 20167786, 35366151, 36139014, 36420423].
PC controls production of oxaloacetate(2-) [PMID 4826475, 9585002, 9597748, 10229653, 12437512, 18613815 and 3 more].
PCK1 controls production of phosphonatoenolpyruvate [PMID 2981716, 11851336, 13438893].
PCK2 controls production of phosphonatoenolpyruvate [PMID 8645161, 9657976].
PGAM1 controls production of 3-phosphonato-D-glycerate(3-) [PMID 254224, 2543188, 15949708, 17052986, 28245076, 28245077]; 2-phosphonato-D-glycerate(3-) [PMID 254224, 2543188, 2846554, 4827367, 8447317, 15710582 and 2 more].
PGAM2 controls production of 3-phosphonato-D-glycerate(3-) [PMID 2543188]; 2-phosphonato-D-glycerate(3-) [PMID 2543188, 2846554, 4827367, 8447317, 15710582].
PGK1 controls production of 3-phosphonato-D-glyceroyl phosphate(4-) [PMID 18463139]; 3-phosphonato-D-glycerate(3-) [PMID 1278465, 3453121, 5009693, 6771269, 7391027, 18463139].
PGK2 controls production of 3-phosphonato-D-glyceroyl phosphate(4-) [PMID 3453121]; 3-phosphonato-D-glycerate(3-) [PMID 1278465, 3453121, 5009693, 6771269, 7391027].
TPI1 controls production of glycerone phosphate(2-) [PMID 999838, 6434534, 8571957, 16511037]; D-glyceraldehyde 3-phosphate(2-) [PMID 999838].
pyruvate reacts with hydrogencarbonate [PMID 4826475, 6548474, 9585002, 10229653, 12437512, 18613815 and 3 more].
hydrogenphosphate reacts with D-glyceraldehyde 3-phosphate(2-) [PMID 183598, 2793178, 3170585, 7144574, 10714828, 18910716 and 1 more].
ADP(3-) reacts with 3-phosphonato-D-glyceroyl phosphate(4-) [PMID 1278465, 3453121, 5009693, 6771269, 7391027].
glycerone phosphate(2-) reacts with D-glyceraldehyde 3-phosphate(2-) [PMID 3355497, 7717389].